Category: Pancreatic ribonuclease
Organism: Homo sapiens
Source: UniProt family, family

Members (13):
- ANG, RNASE1, RNASE10, RNASE11, RNASE12, RNASE13, RNASE2, RNASE3, RNASE4, RNASE6, RNASE7, RNASE8, RNASE9